MNXR107022: aromatic alcohol:NADP+ oxidoreductase

Reaction: H(+) + benzaldehyde + NADPH = benzyl alcohol + NADP(+)
Mass and charge balanced.
Compounds:
- H(+) (MNXM1; mnx:PROTON), H, charge 1, SMILES [H+]
- benzaldehyde (MNXM371; chebi:17169), C7H6O, charge 0, SMILES O=CC1=CC=CC=C1
- NADPH (MNXM738702; chebi:57783), C21H26N7O17P3, charge -4, SMILES NC(=O)C1=CN([C@@H]2O[C@H](COP(=O)([O-])OP(=O)([O-])OC[C@H]3O[C@@H](N4C=NC5=C4N=CN=C5N)[C@H](OP(=O)([O-])[O-])[C@@H]3O)[C@@H](O)[C@H]2O)C=CC1
- benzyl alcohol (MNXM562; chebi:17987), C7H8O, charge 0, SMILES OCC1=CC=CC=C1
- NADP(+) (MNXM5; chebi:58349), C21H25N7O17P3, charge -3, SMILES NC(=O)C1=CC=C[N+]([C@@H]2O[C@H](COP(=O)([O-])OP(=O)([O-])OC[C@H]3O[C@@H](N4C=NC5=C4N=CN=C5N)[C@H](OP(=O)([O-])[O-])[C@@H]3O)[C@@H](O)[C@H]2O)=C1
EC numbers: 1.1.1; 1.1.1.19 (glucuronate reductase); 1.1.1.2 (alcohol dehydrogenase (NADP(+))); 1.1.1.21 (aldose reductase); 1.1.1.91 (aryl-alcohol dehydrogenase (NADP(+))); 1.1.1.95 (phosphoglycerate dehydrogenase)

The same reaction in each source database:
- KEGG R01488 (aromatic alcohol:NADP+ oxidoreductase): Aromatic primary alcohol + NADP+ <=> Aromatic aldehyde + NADPH + H+
- MetaCyc RXN-22623: benzyl alcohol + NADP+ <=> benzaldehyde + NADPH + H+
- SABIO-RK 6731: H+ + NADPH + Benzaldehyde = NADP+ + Benzyl alcohol
- ModelSEED rxn14280 (Aromatic alcohol:NADP+ oxidoreductase): NADP + Aromatic primary alcohol = NADPH + H+ + Aromatic aldehyde
- ModelSEED rxn39299 (Aromatic alcohol:NADP+ oxidoreductase): NADP + Phenylcarbinol = NADPH + H+ + Benzaldehyde
